Organism: Escherichia coli (strain UTI89 / UPEC)

Member: Cysteine desulfuration protein SufE, gene sufE (UTI89_C1871), UniProt Q1RBB7
  Location: Cytoplasm
  Function: Participates in cysteine desulfuration mediated by SufS. Cysteine desulfuration mobilizes sulfur from L-cysteine to yield L-alanine and constitutes an essential step in sulfur metabolism for biosynthesis of a variety of sulfur-containing biomolecules. Functions as a sulfur acceptor for SufS, by mediating the direct transfer of the sulfur atom from the S-sulfanylcysteine of SufS, an intermediate product of cysteine desulfuration process.
  Evidence for the pathway: by sequence model
Member: Cysteine desulfurase, gene sufS (UTI89_C1872), UniProt Q1RBB6, EC 2.8.1.7, 4.4.1.16
  (sulfur carrier)-H + L-cysteine = (sulfur carrier)-SH + L-alanine [RHEA:43892]
  L-selenocysteine + AH2 = hydrogenselenide + L-alanine + A + H(+) [RHEA:11632]
  Cofactors: pyridoxal 5'-phosphate
  Location: Cytoplasm
  Evidence for the pathway: by sequence model

Pathway: iron-sulfur cluster biosynthesis (cofactor biosynthesis) in Escherichia coli (strain UTI89 / UPEC).
